Organism: Chlamydia abortus (strain DSM 27085 / S26/3) (Chlamydophila abortus)

Sub-pathway: (S)-tetrahydrodipicolinate from L-aspartate
Step 3 of 4: 4-hydroxy-tetrahydrodipicolinate synthase, gene dapA (CAB677), UniProt Q5L5G7, EC 4.3.3.7
  L-aspartate 4-semialdehyde + pyruvate = (2S,4S)-4-hydroxy-2,3,4,5-tetrahydrodipicolinate + H2O + H(+) [RHEA:34171]
  Location: Cytoplasm
  Evidence for the pathway: by sequence model
Step 4 of 4: 4-hydroxy-tetrahydrodipicolinate reductase, gene dapB (CAB680), UniProt Q5L5G4, EC 1.17.1.8
  (S)-2,3,4,5-tetrahydrodipicolinate + NAD(+) + H2O = (2S,4S)-4-hydroxy-2,3,4,5-tetrahydrodipicolinate + NADH + H(+) [RHEA:35323]
  (S)-2,3,4,5-tetrahydrodipicolinate + NADP(+) + H2O = (2S,4S)-4-hydroxy-2,3,4,5-tetrahydrodipicolinate + NADPH + H(+) [RHEA:35331]
  Location: Cytoplasm
  Evidence for the pathway: by sequence model

Sub-pathway: LL-2,6-diaminopimelate from (S)-tetrahydrodipicolinate (aminotransferase route)
Step 1 of 1: LL-diaminopimelate aminotransferase, gene dapL (CAB245), UniProt Q5L6M0, EC 2.6.1.83
  (2S,6S)-2,6-diaminopimelate + 2-oxoglutarate = (S)-2,3,4,5-tetrahydrodipicolinate + L-glutamate + H2O + H(+) [RHEA:23988]
  Cofactors: pyridoxal 5'-phosphate
  Evidence for the pathway: by sequence model

Pathway: L-lysine biosynthesis via DAP pathway (amino-acid biosynthesis) in Chlamydia abortus (strain DSM 27085 / S26/3) (Chlamydophila abortus).
